Dual-Targeting AKT2 and ERK in cancer stem-like cells in neuroblastoma
Dual-Targeting AKT2 and ERK in cancer stem-like cells in neuroblastoma. Kwang Woon Kim, et al. Oncotarget. 2019 Sep 24;10(54):5645-5659. PMC6771463, Figure 6

AKT2 and MAPK pathways were spontaneously overactivated in CDDP-R/Rad-R BE(2)-C cells and CDDP-R/Rad-R SK-N-AS cells growing up in neurosphere media. Despite targeting AKT2 by CCT128930, the MAPK pathway is still overactivated in neurosphere formation due to the effect of AKT2 inhibition. Therefore, dual-targeting of AKT2 and MAPK is far more effective in neuroblastoma cancer stem-like cells. Our data demonstrated that dual targeting of AKT2 and MAPK, by CCT128930 and PD98059 respectively, provides more effective therapeutic strategies for neuroblastoma cancer stem cells which can initiate a risk of relapse.

Text mining of the figure suggests these Homo sapiens genes: GRPR, PTEN, MTOR
